Candidate Homo sapiens genes, from OCR of the figure and alias matching: TNFRSF6B, TNFRSF13C, TRAF2, IFNGR1, RIPK1, BIRC3, TLR2, TLR4, IFNGR2, TLR3, TICAM1, IL1R2, TLR7, LY96, CSF3, IFNG, CCR10, PPBP, IL18, TLR8, AMH, CRLF2, CSF3R, CSF2RB, BMP4, CHRD

Caption: The interaction between differentially expressed genes involved in toll-like receptor signaling and cytokine-cytokine receptor interaction pathways (red—genes belonged to NF-kappa-B signaling pathway, and TIR domain; dark blue—I-kappa-B kinase/NF-kappa-B signaling, and interleukin-1 receptor binding; yellow—TNFR1-induced NF-kappa-B signaling pathway, and TICAM1 deficiency—HSE; purple—innate immunity; green—cytokine; light blue—inflammatory responses; String software; detected genes showed no more than five interactions).
Paper: Transcriptome Analysis for Genes Associated with Small Ruminant Lentiviruses Infection in Goats of Carpathian Breed. Monika Olech, et al. Viruses. 2021 Oct;13(10):2054. PMC8538975, F4
Pathway figure: Transcriptome Analysis for Genes Associated with Small Ruminant Lentiviruses Infection in Goats of Carpathian Breed
